Pathway figure: Developmental Stage, Muscle and Genetic Type Modify Muscle Transcriptome in Pigs: Effects on Gene Expression and Regulatory Factors Involved in Growth and Metabolism
Paper: Developmental Stage, Muscle and Genetic Type Modify Muscle Transcriptome in Pigs: Effects on Gene Expression and Regulatory Factors Involved in Growth and Metabolism. Miriam Ayuso, et al. PLoS One. 2016;11(12):e0167858. PMC5148031, F5
Automatic matches of the figure's words to Homo sapiens gene names (unchecked): MSC, CTNNB1, BMP2, TCF7, SMAD3, XBP1, MIR155, SOX9, EGR2, KLF3, FBXW7, CTBP1, CTBP2, EBF1, MNAT1, SETDB1, FOXC2, RBP1, HIF1A, BMAL1, CLOCK, LPIN1, NFATC4, BSCL2, FABP4, LEP, PLIN1, LPL, ATG5, TXNIP, ATG7

Caption: Several transcription factor identified in the regulators study and one gene upregulated in Iberian pigs are involved in the adipogenesis pathway, most of them regulate PPARg expression or activation.
